Parkinsonian Disorders
Organism: Homo sapiens
Source: DisGeNet, disease

Members (27):
- ALDH1A1, ALDH1A2, ATP13A2, ATP1A3, DCTN1, DDC, DRD2, GBA1, GDNF, GSR, HTRA2, LRRK2, MAPT, NGF, PARK7, PARP1, PDYN, PINK1, POLG, PRKCD, PRKN, PRKRA, PRL, SLC18A2, SLC30A10, SNCA, TH